5-chloro-2-methyl-3-(1,2,3,6-tetrahydro-4-pyridinyl)-1H-indole
Homo sapiens, Comparative Toxicogenomics Database, MeSH C534240

Interactions in context:
- 5-chloro-2-methyl-3-(1,2,3,6-tetrahydro-4-pyridinyl)-1H-indole results in increased activity of and results in increased phosphorylation of MAPK1 protein (PMID 21864673)
- SB 258585 inhibits the reaction [5-chloro-2-methyl-3-(1,2,3,6-tetrahydro-4-pyridinyl)-1H-indole results in increased activity of and results in increased phosphorylation of MAPK1 protein] (PMID 21864673)
- 5-chloro-2-methyl-3-(1,2,3,6-tetrahydro-4-pyridinyl)-1H-indole results in increased activity of and results in increased phosphorylation of MAPK3 protein (PMID 21864673)
- SB 258585 inhibits the reaction [5-chloro-2-methyl-3-(1,2,3,6-tetrahydro-4-pyridinyl)-1H-indole results in increased activity of and results in increased phosphorylation of MAPK3 protein] (PMID 21864673)
